Negative regulation of white adipogenesis by OVOL2. (Human)
GO-CAM causal activity model. Organism: Homo sapiens.
Gene products: CEBPA, FABP4, OVOL2, SLC2A4

Steps, upstream to downstream:
1. transcription corepressor activity, enabled by OVOL2 [sequence similarity: PMID 36228616]
   input: CEBPA [PMID 36228616]
   occurs in: nucleus (part of white adipocyte) [PMID 36228616]
   part of: negative regulation of white fat cell proliferation [PMID 36228616]
   directly negatively regulates (-) step 2 (CEBPA DNA-binding transcription activator activity, RNA polymerase II-specific) [sequence similarity: PMID 36228616]
2. DNA-binding transcription activator activity, RNA polymerase II-specific, enabled by CEBPA [sequence similarity: PMID 36228616]
   occurs in: nucleus (part of white adipocyte) [PMID 36228616]
   part of: white fat cell proliferation [PMID 36228616]
   indirectly positively regulates (+) step 4 (FABP4 long-chain fatty acid transmembrane transporter activity) [sequence similarity: PMID 36228616]; step 3 (SLC2A4 D-glucose transmembrane transporter activity) [sequence similarity: PMID 36228616]
3. D-glucose transmembrane transporter activity, enabled by SLC2A4 [sequence similarity: GO_REF:0000024]
   occurs in: plasma membrane (part of white adipocyte) [PMID 12556481]
   part of: white fat cell proliferation [PMID 36228616]
4. long-chain fatty acid transmembrane transporter activity, enabled by FABP4 [sequence similarity: PMID 12077340]
   occurs in: cytoplasm (part of white adipocyte) [GO_REF:0000024]
   part of: white fat cell proliferation [PMID 12077340]